Pathway: N(7)-methylguanine-tRNA biosynthesis
Organism: Syntrophotalea carbinolica (strain DSM 2380 / NBRC 103641 / GraBd1) (Pelobacter carbinolicus)

Class: tRNA modification

Member: tRNA (guanine-N(7)-)-methyltransferase, gene trmB (Pcar_0761), UniProt Q3A6I7, EC 2.1.1.33
  guanosine(46) in tRNA + S-adenosyl-L-methionine = N(7)-methylguanosine(46) in tRNA + S-adenosyl-L-homocysteine [RHEA:42708]
  Function: Catalyzes the formation of N(7)-methylguanine at position 46 (m7G46) in tRNA.
  Evidence for the pathway: by sequence model
